Relations of Homo sapiens LINC00665 in Comparative Toxicogenomics Database, through Pathway Commons

LINC00665 is affected by Diallyl sulfide [PMID 36758788]; diallyl disulfide [PMID 36758788]; dicrotophos [PMID 28302478]; doxorubicin [PMID 29803840]; fipronil [PMID 28991164]; methylparaben [PMID 31745603]; potassium chromate [PMID 22714537]; propofol [PMID 35238236]; silicon dioxide [PMID 25895662]; sodium arsenite [PMID 22714537, 34032870]; valproic acid [PMID 26272509, 28001369].